Reaction: octanoyl-CoA (MNXM1093479) + (R)-carnitine (MNXM1105737) = L-octanoylcarnitine (MNXM1093480) + CoA (MNXM727276)
Not balanced or not checked.
Compounds:
- octanoyl-CoA (MNXM1093479; chebi:57386), C29H46N7O17P3S, charge -4, SMILES CCCCCCCC(=O)SCCNC(=O)CCNC(=O)[C@H](O)C(C)(C)COP(=O)([O-])OP(=O)([O-])OC[C@H]1O[C@@H](N2C=NC3=C2N=CN=C3N)[C@H](O)[C@@H]1OP(=O)([O-])[O-]
- (R)-carnitine (MNXM1105737; chebi:16347), C7H15NO3, charge 0, SMILES C[N+](C)(C)C[C@H](O)CC(=O)[O-]
- L-octanoylcarnitine (MNXM1093480; biggM:octcrn)
- CoA (MNXM727276; chebi:57287), C21H32N7O16P3S, charge -4, SMILES CC(C)(COP(=O)([O-])OP(=O)([O-])OC[C@H]1O[C@@H](N2C=NC3=C2N=CN=C3N)[C@H](O)[C@@H]1OP(=O)([O-])[O-])[C@@H](O)C(=O)NCCC(=O)NCCS

The same reaction in each source database:
- BiGG: L-Carnitine + Octanoyl-CoA (n-C8:0CoA) = Coenzyme A + L-octanoylcarnitine
- BiGG: Coenzyme A + L-octanoylcarnitine = L-Carnitine + Octanoyl-CoA (n-C8:0CoA)

Names: Carnitine acyltransferase II (Octanoyl-CoA forming); Carnitine acyltransferase (Octanoyl-CoA)

Source identifiers: BiGG CAT280_m, BiGG CATCOC_x
MetaNetX MNXR155053
